Relations of Homo sapiens CRYZL2P-SEC16B in Comparative Toxicogenomics Database, through Pathway Commons

CRYZL2P-SEC16B is affected by Aflatoxin B2 alpha [PMID 30157460]; benzo[a]pyrene [PMID 30157460].